Type: protein family
Organism: Homo sapiens

Targets:
- [this protein family] up-regulates the quantity of 2-phosphonato-D-glycerate(3-) (small molecule) by chemical modification. PMID 24786789
- [this protein family] down-regulates the quantity of 3-phosphonato-D-glycerate(3-) (small molecule) by chemical modification. PMID 24786789

Regulator: PGAM
Identifier: SIGNOR-PF78
Members: PGAM2, PGAM1